Type: synthetic organic

Targets:
1. ASIC1 [ASIC1] (channel blocker; pIC50 6.4; human; ASIC1a @pH6.5; PMID 26663905)
2. ASIC3 [Asic3] (channel blocker; pIC50 5.7; rat; @ pH6.5;  inhibition of rat but not human ASIC3; PMID 26663905)

Ligand: NS383